Possible Homo sapiens genes, matched automatically to the figure's text: FAS, BAX, EIF2A

Caption: A complex regulatory network of initiation of silica-induced apoptosis or pyroptosis. Normally, when silica invades the alveoli, mtROS is produced and augments the formation of the cas-9-Apaf-1 complex. Furthermore, cas-3 is activated to crack PARP, leading to cell apoptosis finally. In such a mitochondrial-dependent apoptotic pathway, the increased ratio of Bax/Bcl-2 aggravates the cas-3 activation. Moreover, the Fas/FasL signaling pathway, induced by upstream factor Annexin A5, also mediates silica-induced apoptosis. p53 induces apoptosis, not via the inhibition of uPA and induction of PAI-1, but via p53 trans-activation. Another member of the p53 family, PPP1R13B, promotes over-activation of ER stress via the PERK/eIF2α/CHOP signaling pathway, further initiating silica-induced apoptosis. Similarly, it also can be activated by ER stress-related protein cas-12. Silica-induced apoptosis is still induced by the IL-1β-iNOS-NO cascade reaction. Notably, TNF-α activation aggravates cell apoptosis. However, TNF-α also stimulates the NF-κB signaling pathway to alleviate cell apoptosis against silica invasion. The bidirectional role of TNF-α deserves further discussion. It is worth noting that NAC and DHA have potential anti-apoptotic effects activated by silica. In addition to apoptosis, silica can stimulate the interaction of NALP3 and ASC, and subsequent NALP3-ASC complex activates cas-1. The cas-1 activation leads to the transformation from pro-IL-1β to IL-1β, further executing cell pyroptosis. BMSCs might mitigate cell pyroptosis via inhibition of NALP3.
Paper: The Mechanism and Effect of Autophagy, Apoptosis, and Pyroptosis on the Progression of Silicosis. Shiyi Tan, et al. Int J Mol Sci. 2021 Aug;22(15):8110. PMC8348676, F2
Pathway figure: Mechanism and Effect of Autophagy, Apoptosis, and Pyroptosis on the Progression of Silicosis
